NRAS (neuroblastoma RAS viral (v-ras) oncogene homolog)
Signalling relations curated in SPIKE. Organism: Homo sapiens.

Member of: Ras GTPases (family)
Upstream: ZDHHC9 activates (+) NRAS. modified by palmitoylation [Arozarena 2011, PMID 21779492]
Upstream: let-7a inhibits (-) NRAS [Johnson 2005, PMID 15766527]
Interacts with: PLCE1 (IP) [PMID 16169070]